A KEGG ortholog group

## Pathways
* Circadian rhythm (map04710)
* Circadian rhythm - fly (map04711)
* Dopaminergic synapse (map04728)

## Functional classification
* KEGG Orthology (KO) > Brite Hierarchies > Protein families: genetic information processing > Transcription factors
* KEGG Orthology (KO) > Brite Hierarchies > Protein families: genetic information processing > Chromosome and associated proteins
* Enzymes > 2. Transferases > 2.3  Acyltransferases > 2.3.1  Transferring groups other than aminoacyl groups > 2.3.1.48  histone acetyltransferase
* Transcription factors > Eukaryotic type > Basic helix-loop-helix (bHLH) > Factors with PAS domain
* Chromosome and associated proteins > Eukaryotic type > Histone modification proteins > HATs (histone acetyltransferases)

The ortholog described above: circadian locomoter output cycles kaput protein
KEGG ortholog K02223
Symbol: CLOCK, KAT13D
EC: 2.3.1.48

## Genes in model organisms
* Homo sapiens (human): CLOCK
* Mus musculus (house mouse): Clock
* Drosophila melanogaster (fruit fly): Clk
* Rattus norvegicus (rat): Clock
* Danio rerio (zebrafish): clocka, clockb

## Cross-references
* GO: 0004402

## References
* Allada R et al. A mutant Drosophila homolog of mammalian Clock disrupts circadian rhythms and transcription of period and timeless. Cell 93:791-804 (1998) PMID:9630223
* Kaeffer B and Pardini L. Clock genes of Mammalian cells: practical implications in tissue culture. In Vitro Cell Dev Biol Anim 41:311-20 (2005) doi:10.1007/s11626-005-0001-7
* Isojima Y et al. Molecular mechanism of mammalian circadian clock. J Biochem 134:777-84 (2003) doi:10.1093/jb/mvg219
